Equation: 2,3-bis-O-(phytanyl)-sn-glycerol 1-phosphate + 8 NAD(+) = 2,3-bis-O-(geranylgeranyl)-sn-glycerol 1-phosphate + 8 NADH + 8 H(+)
Left side:
- 2,3-bis-O-(phytanyl)-sn-glycerol 1-phosphate [2,3-bis-O-phytanyl-sn-glycerol 1-phosphate(2−)]: CHEBI:73125; formula C43H87O6P, charge -2; SMILES CC(C)CCC[C@@H](C)CCC[C@@H](C)CCC[C@@H](C)CCOC[C@@H](COP(=O)([O-])[O-])OCC[C@H](C)CCC[C@H](C)CCC[C@H](C)CCCC(C)C
- 8 x NAD(+) [NAD(1−)]: CHEBI:57540; formula C21H26N7O14P2, charge -1; SMILES NC(=O)c1ccc[n+]([C@@H]2O[C@H](COP(=O)([O-])OP(=O)([O-])OC[C@H]3O[C@@H](n4cnc5c(N)ncnc54)[C@H](O)[C@@H]3O)[C@@H](O)[C@H]2O)c1
Right side:
- 2,3-bis-O-(geranylgeranyl)-sn-glycerol 1-phosphate [2,3-bis-O-(geranylgeranyl)-sn-glycerol 1-phosphate(2−)]: CHEBI:58837; formula C43H71O6P, charge -2; SMILES CC(C)=CCC/C(C)=C/CC/C(C)=C/CC/C(C)=C/COC[C@@H](COP(=O)([O-])[O-])OC/C=C(\C)CC/C=C(\C)CC/C=C(\C)CCC=C(C)C
- 8 x NADH [NADH(2−)]: CHEBI:57945; formula C21H27N7O14P2, charge -2; SMILES NC(=O)C1=CN([C@@H]2O[C@H](COP(=O)([O-])OP(=O)([O-])OC[C@H]3O[C@@H](n4cnc5c(N)ncnc54)[C@H](O)[C@@H]3O)[C@@H](O)[C@H]2O)C=CC1
- 8 x H(+) [hydron]: CHEBI:15378; formula H, charge 1; SMILES [H+]
Reaction SMILES (left to right): CC(C)CCC[C@@H](C)CCC[C@@H](C)CCC[C@@H](C)CCOC[C@@H](COP(=O)([O-])[O-])OCC[C@H](C)CCC[C@H](C)CCC[C@H](C)CCCC(C)C.NC(=O)C1=CC=C[N+]([C@@H]2O[C@H](COP(=O)([O-])OP(=O)([O-])OC[C@H]3O[C@@H](N4C=NC5=C4N=CN=C5N)[C@H](O)[C@@H]3O)[C@@H](O)[C@H]2O)=C1.NC(=O)C1=CC=C[N+]([C@@H]2O[C@H](COP(=O)([O-])OP(=O)([O-])OC[C@H]3O[C@@H](N4C=NC5=C4N=CN=C5N)[C@H](O)[C@@H]3O)[C@@H](O)[C@H]2O)=C1.NC(=O)C1=CC=C[N+]([C@@H]2O[C@H](COP(=O)([O-])OP(=O)([O-])OC[C@H]3O[C@@H](N4C=NC5=C4N=CN=C5N)[C@H](O)[C@@H]3O)[C@@H](O)[C@H]2O)=C1.NC(=O)C1=CC=C[N+]([C@@H]2O[C@H](COP(=O)([O-])OP(=O)([O-])OC[C@H]3O[C@@H](N4C=NC5=C4N=CN=C5N)[C@H](O)[C@@H]3O)[C@@H](O)[C@H]2O)=C1.NC(=O)C1=CC=C[N+]([C@@H]2O[C@H](COP(=O)([O-])OP(=O)([O-])OC[C@H]3O[C@@H](N4C=NC5=C4N=CN=C5N)[C@H](O)[C@@H]3O)[C@@H](O)[C@H]2O)=C1.NC(=O)C1=CC=C[N+]([C@@H]2O[C@H](COP(=O)([O-])OP(=O)([O-])OC[C@H]3O[C@@H](N4C=NC5=C4N=CN=C5N)[C@H](O)[C@@H]3O)[C@@H](O)[C@H]2O)=C1.NC(=O)C1=CC=C[N+]([C@@H]2O[C@H](COP(=O)([O-])OP(=O)([O-])OC[C@H]3O[C@@H](N4C=NC5=C4N=CN=C5N)[C@H](O)[C@@H]3O)[C@@H](O)[C@H]2O)=C1.NC(=O)C1=CC=C[N+]([C@@H]2O[C@H](COP(=O)([O-])OP(=O)([O-])OC[C@H]3O[C@@H](N4C=NC5=C4N=CN=C5N)[C@H](O)[C@@H]3O)[C@@H](O)[C@H]2O)=C1>>CC(C)=CCC/C(C)=C/CC/C(C)=C/CC/C(C)=C/COC[C@@H](COP(=O)([O-])[O-])OC/C=C(\C)CC/C=C(\C)CC/C=C(\C)CCC=C(C)C.NC(=O)C1=CN([C@@H]2O[C@H](COP(=O)([O-])OP(=O)([O-])OC[C@H]3O[C@@H](N4C=NC5=C4N=CN=C5N)[C@H](O)[C@@H]3O)[C@@H](O)[C@H]2O)C=CC1.NC(=O)C1=CN([C@@H]2O[C@H](COP(=O)([O-])OP(=O)([O-])OC[C@H]3O[C@@H](N4C=NC5=C4N=CN=C5N)[C@H](O)[C@@H]3O)[C@@H](O)[C@H]2O)C=CC1.NC(=O)C1=CN([C@@H]2O[C@H](COP(=O)([O-])OP(=O)([O-])OC[C@H]3O[C@@H](N4C=NC5=C4N=CN=C5N)[C@H](O)[C@@H]3O)[C@@H](O)[C@H]2O)C=CC1.NC(=O)C1=CN([C@@H]2O[C@H](COP(=O)([O-])OP(=O)([O-])OC[C@H]3O[C@@H](N4C=NC5=C4N=CN=C5N)[C@H](O)[C@@H]3O)[C@@H](O)[C@H]2O)C=CC1.NC(=O)C1=CN([C@@H]2O[C@H](COP(=O)([O-])OP(=O)([O-])OC[C@H]3O[C@@H](N4C=NC5=C4N=CN=C5N)[C@H](O)[C@@H]3O)[C@@H](O)[C@H]2O)C=CC1.NC(=O)C1=CN([C@@H]2O[C@H](COP(=O)([O-])OP(=O)([O-])OC[C@H]3O[C@@H](N4C=NC5=C4N=CN=C5N)[C@H](O)[C@@H]3O)[C@@H](O)[C@H]2O)C=CC1.NC(=O)C1=CN([C@@H]2O[C@H](COP(=O)([O-])OP(=O)([O-])OC[C@H]3O[C@@H](N4C=NC5=C4N=CN=C5N)[C@H](O)[C@@H]3O)[C@@H](O)[C@H]2O)C=CC1.NC(=O)C1=CN([C@@H]2O[C@H](COP(=O)([O-])OP(=O)([O-])OC[C@H]3O[C@@H](N4C=NC5=C4N=CN=C5N)[C@H](O)[C@@H]3O)[C@@H](O)[C@H]2O)C=CC1.[H+].[H+].[H+].[H+].[H+].[H+].[H+].[H+]
Status: approved, chemically balanced.
Specific form of: 2,3-bis-O-(phytanyl)-sn-glycerol 1-phosphate + 8 A = 2,3-bis-O-(geranylgeranyl)-sn-glycerol 1-phosphate + 8 AH2 (RHEA:64368)

Enzymes curated in Swiss-Prot (3 proteins, 3 organisms):
- Thermoplasma acidophilum (strain ATCC 25905 / DSM 1728 / JCM 9062 / NBRC 15155 / AMRC-C165): Ta0516 (Q9HKS9; physiological direction right-to-left; experimental; PMID:16788058)
- Picrophilus torridus (strain ATCC 700027 / DSM 9790 / JCM 10055 / NBRC 100828 / KAW 2/3): PTO0896 (Q6L0M1; physiological direction right-to-left; by sequence model)
- Thermoplasma volcanium (strain ATCC 51530 / DSM 4299 / JCM 9571 / NBRC 15438 / GSS1): TV1023 (Q979Y7; physiological direction right-to-left; by sequence model)

Literature: PMID:20869368, PMID:16788058

Enzyme classification: EC 1.3.1.101, 2,3-bis-O-geranylgeranyl-sn-glycerol 1-phosphate reductase [NAD(P)H]
Cross-references: MetaCyc RXN-14398; KEGG R10326
Rhea entry RHEA:36039.
